Organism: Homo sapiens

Steps:

Reaction 1: misspliced mutants of LRP5 support enhanced beta-catenin-dependent signaling
Inputs: DKK [extracellular region] + KRM1/2 [plasma membrane] + LRP5 D666_L809del [plasma membrane]
Frequent expression of an internally deleted LRP5 has been identified in parathyroid and breast cancers. Expression of the internally deleted LRP5 protein results in elevated levels of the active, unphosphorylated beta-catenin, enhanced expression of the both WNT-dependent reporter genes and the endogenous WNT-target gene MYC, and is required for cellular proliferation (Bjorklund et al, 2007a, b; Bjorklund et al, 2009). The in-frame internal deletion, which removes residues 666-809, arises through the aberrant use of cryptic splice sites in imperfect direct repeat sequences in exons 9 and 11 (Bjorklund et al, 2007b). This region has been shown to contain residues required for inhibition of beta-catenin activity by the negative regulator DKK1; consistent with this, expression of LRP5del666-809 is insensitive to inhibition by DKK1 (Zhang et al, 2004; Bjorklund et al, 2007b; Bjorklund et al, 2009). It has not been determined whether the LRP666-809del affects the interaction with SOST.
Where:
  DKK = any of DKK1, DKK2, DKK4
  KRM1/2 = any of KREMEN2, KREMEN1
  LRP5 D666_L809del: with Deletion of residues 666 to 809
PMID: 18044981, 19158955, 17047023

Participating genes (6): DKK1, DKK2, DKK4, KREMEN1, KREMEN2, LRP5

Name of the pathway: Signaling by LRP5 mutants
Reactome R-HSA-5339717

Part of: Signaling by WNT in cancer

LRP5 is subject to an in-frame missplicing event in breast and parathyroid cancers that renders the protein insensitive to inhibition by the WNT antagonist DKK1. Expression of the mutant protein results in elevated levels of active, unphosphorylated beta-catenin and enhanced TCF-dependent WNT-signaling, promoting cellular proliferation (Bjorklund et al 2007a, b; Bjorklund et al, 2009).
PMID: 18044981, 19158955, 17047023